SLC20A1: pathway-derived functional interactions
Reactome functional interaction network. Organism: Homo sapiens.

SLC20A1 is acted on by [expression control] ATF1, CREB1.